Relations of Homo sapiens IFNA5 in Comparative Toxicogenomics Database, through Pathway Commons

IFNA5 is affected by 8'-apo-beta,psi-caroten-8'-al [PMID 17034753]; beta-carotene [PMID 17034753]; bisphenol A [PMID 31601247]; folic acid [PMID 21867686, 25629700]; protein kinase inhibitor [PMID 28003376].